Text mining of the figure suggests these Homo sapiens genes: APC, FOXM1, CTNNB1, CCND1, TCF4, LRP6, LRP5

Caption: Dysregulated Wnt-FoxM1/ β-catenin signaling pathway regulates self-renewal and tumorigenecity of GSCsWnt activates its receptor Frizzled and co-receptor LRP5/6 to disrupt or functionally inactivate the destruction complex containing Axin/APC/CK1/GSK3β, leading to aberrant accumulation of β-catenin in cytosol. FoxM1 can bind to free β-catenin in cytosol and subsequently translocate into nucleus. In nucleus, FoxM1/β-catenin complex is associated with TCF4 on Wnt target-gene promoters, such as c-myc and cyclinD1, to promote the expression of the Wnt target-genes hence self-renewal and tumorigenecity of GSCs.
Paper: FoxM1 and Wntβ-catenin Signaling in Glioma Stem Cells. Aihua Gong, et al. Cancer Res. ;72(22):5658-5662. PMC3500394, F1
Pathway figure: FoxM1 and Wntβ-catenin Signaling in Glioma Stem Cells.
